MRPL28 (Homo sapiens): relations recorded in Comparative Toxicogenomics Database

MRPL28 is affected by 1-chloro-2,4-dinitrobenzene; Delta(9)-tetrahydrocannabinol [PMID 29691375]; all-trans-retinoic acid [PMID 16054129]; atrazine [PMID 22378314]; benzo[a]pyrene [PMID 27901495]; benzo[e]pyrene [PMID 30157460]; bisphenol F [PMID 34186270]; cadmium dichloride [PMID 21457566]; cyclosporin A [PMID 25270620, 25562108]; methapyrilene [PMID 30157460]; nickel sulfate [PMID 18651567]; paracetamol [PMID 25704631]; phenobarbital [PMID 19159669]; ribonucleotide; temozolomide [PMID 31758290]; valproic acid [PMID 29154799].